PLASMENYLCHOLINE (cpd27795) in ModelSEED biochemistry

formula C11H20NO7PR2, charge 0; SMILES */C=C/OC[C@H](COP(=O)([O-])OCC[N+](C)(C)C)OC(*)=O

Synonyms: a 1-Z-alkenyl-2-acyl-sn-glycero-3-phosphocholine; a 1-Z-alkenyl-2-acylglycerophosphocholine; a choline plasmalogen; a plasmenylcholine; alkenylphosphatidylcholine (incorrect); an O-1-Z-alk-1-enyl-2-acyl-sn-glycero-3-phosphocholine

MetaCyc PLASMENYLCHOLINE

Formed in:
- 1-Alkenylglycerophosphocholine + ACYL-COA <=> CoA + PLASMENYLCHOLINE (rxn17448, EC 2.3.1.104, 2.3.1.25)
- CDPcholine + 1-ALKENYL-2-ACYLGLYCEROL <=> CMP + H+ + PLASMENYLCHOLINE (rxn17722, EC 2.7.8.22)
Consumed in:
- H2O + PLASMENYLCHOLINE <=> 1-Alkenylglycerophosphocholine + Fatty-Acids (rxn41459, EC 3.1.1.4)
- H2O + PLASMENYLCHOLINE <=> H+ + Phosphocholine + 1-ALKENYL-2-ACYLGLYCEROL (rxn48442)